Caption: Hypersensitive response of Mi-1 after nematode infection. The nematode Avr genes trigger the tomato Mi-1 resistance gene(R-gene) to be active under the salicylic acid pathway with inhibition by both cytokinin and high temperature.
Paper: Tomato Natural Resistance Genes in Controlling the Root-Knot Nematode. Ahmed H. El-Sappah, et al. Genes (Basel). 2019 Nov;10(11):925. PMC6896013, F3
Pathway figure: Hypersensitive response of Mi-1 after nematode infection
